# hsa-miR-1539

Organism: Homo sapiens
Source: miRTarBase
Content: experimentally tested microRNA to target interactions; genes are those of the organism named

Weak evidence from HITS-CLIP, PMID 19536157 (2):
- KRTAP4-9 (keratin associated protein 4-9)
- TGFA (transforming growth factor alpha)

Weak evidence from HITS-CLIP, PMID 23313552 (1):
ZNF83

Weak evidence from HITS-CLIP, PMID 23824327 (3):
GLYAT, ORAI2, TIPE1

Weak evidence from PAR-CLIP, PMID 20371350 (1):
- DUSP3 (dual specificity phosphatase 3)

Weak evidence from PAR-CLIP, PMID 22012620 (2):
ETV5, OSBPL5

Weak evidence from PAR-CLIP, PMID 22100165 (1):
- IFNK (interferon kappa)

Weak evidence from PAR-CLIP, PMID 23592263 (2):
- SLC7A5 (solute carrier family 7 member 5)
- PER1 (period circadian regulator 1)

Weak evidence from PAR-CLIP, PMID 24398324 (1):
- CTC1 (CST telomere replication complex component 1)

Weak evidence from PAR-CLIP, PMID 26701625 (4):
KDM2A MAFK SURF4 ZNF385A
